Endosulfan: biotransformation pathway (enviPath, EAWAG-BBD)

Endosulfan is a chlorinated cyclodiene pesticide used for over three decades in agriculture. Because it has been extensively applied directly to fields, it can be detected a considerable distance away from the original site of application. Contamination of drinking water and food, as well as detrimental effects to wildlife are important concerns ([http://www.ncbi.nlm.nih.gov/pubmed/12549541|Siddique et al., 2003)]. The EPA allows endosulfan to be present in food no more than 0.1 to 2 ppm. i The FDA prohibits levels above 24 ppm in dry tea. High doses of endosulfan in humans primarily affect the central nervous system, resulting in respiratory depression, dry mouth, convulsions, and possibly death. Low doses have been shown to compromise the immune system, liver, kidneys and reproductive system in animals. This compound has been shown to be highly toxic with oral LD50 values ranging from 18 to 160 mg/kg in rats. For dermal exposure, LD50 values in rats ranged from 78 to 359 mg/kg (EXTOXNET). Commercially available endosulfan exists as two diastereoisomers, alpha and beta, in a ratio of 7:3. The former is more volatile and thought to be more toxic ([http://www.ncbi.nlm.nih.gov/pubmed/12549541|Siddique et al., 2003] and [http://www.ncbi.nlm.nih.gov/pubmed/17090129|Lee et al., 2006]). Thus, it is important to note that some microbial enzymes are specific to one isomer, or catalyze at different rates for each isomer ([http://www.ncbi.nlm.nih.gov/pubmed/15700124|Kwon et al., 2005]). For example, a Mycobacterium tuberculosis ESD enzyme degrades beta-endosulfan to the monoaldehyde and hydroxyether (depending on the reducing equivalent stoichiometry), but transforms alpha-endosulfan to the more toxic endosulfan sulfate ([http://www.ncbi.nlm.nih.gov/pubmed/12450848|Sutherland et al., 2002a]). However, oxidation of endosulfan or endosulfan sulfate by the monooxygenase encoded by ese in Arthrobacter sp. KW yields endosulfan monoalcohol ([http://www.ncbi.nlm.nih.gov/pubmed/16672499|Weir et al., 2006]). Both ese and esd proteins are part of the unique Two Component Flavin Dependent Monooxygenase Family, which require reduced flavin. They are conditionally expressed when no or very little sulfate or sulfite is available, and endosulfan is available to provide sulfur in these starved conditions ([http://www.ncbi.nlm.nih.gov/pubmed/12174035|Sutherland et al., 2002b]). The references include more details about isomer specificity and rates. Alternatively, hydrolysis of endosulfan in some bacteria (Pseudomonas aeruginosa, Burkholderia cepaeia) yields the less toxic metabolite endosulfan diol ([http://www.ncbi.nlm.nih.gov/pubmed/17289112|Kumar et al., 2006]). Endosulfan can spontanteously hydrolyze to the diol in alkaline conditions, so it is difficult to separate bacterial from abiotic hydrolysis ([http://www.ncbi.nlm.nih.gov/pubmed/12450848|Sutherland et al., 2002a]). The diol can be converted to endosulfan ether ([http://www.ncbi.nlm.nih.gov/pubmed/17252313|Hussein et al., 2007)] or endosulfan hydroxyether ([http://www.ncbi.nlm.nih.gov/pubmed/12590478|Lee et al., 2003]) and then endosulfan lactone ([http://www.ncbi.nlm.nih.gov/pubmed/12883876|Awasthi et al., 2003]). Hydrolysis of endosulfan lactone yields endosulfan hydroxycarboxylate ([http://www.ncbi.nlm.nih.gov/pubmed/12833978|Walse et al., 2003]). These various branches of endosulfan degradation all result in desulfurization while leaving the chlorines intact, exhibiting the recalcitrance to bioremediation found in many organohalogen aromatics.